hsa-miR-302b-3p
Homo sapiens, DIANA-TarBase

Experimentally supported targets (66):
- ADAM9 (ADAM metallopeptidase domain 9)
- AQR (aquarius intron-binding spliceosomal factor)
- BBS10 (Bardet-Biedl syndrome 10)
- BBX (BBX high mobility group box domain containing)
- BLCAP (BLCAP apoptosis inducing factor)
- C2CD2 (C2 calcium dependent domain containing 2)
- CALM2 (calmodulin 2)
- CAP1 (cyclase associated actin cytoskeleton regulatory protein 1)
- CDKN1A (cyclin dependent kinase inhibitor 1A)
- CLASP1 (cytoplasmic linker associated protein 1)
- CMPK1 (cytidine/uridine monophosphate kinase 1)
- CNOT6 (CCR4-NOT transcription complex subunit 6)
- CSNK1A1 (casein kinase 1 alpha 1)
- DEDD (death effector domain containing)
- DST (dystonin)
- E2F3 (E2F transcription factor 3)
- ELAVL1 (ELAV like RNA binding protein 1)
- FAM169A (family with sequence similarity 169 member A)
- FAM50B (family with sequence similarity 50 member B)
- FBXO5 (F-box protein 5)
- HIVEP1 (HIVEP zinc finger 1)
- HMGA2 (high mobility group AT-hook 2)
- IER5 (immediate early response 5)
- INTS14 (integrator complex subunit 14)
- IPO7 (importin 7)
- KIF13A (kinesin family member 13A)
- KIF5B (kinesin family member 5B)
- LCOR (ligand dependent nuclear receptor corepressor)
- LDLR (low density lipoprotein receptor)
- MAPK1 (mitogen-activated protein kinase 1)
- MMD (monocyte to macrophage differentiation associated)
- MRPL42 (mitochondrial ribosomal protein L42)
- MYCN (MYCN proto-oncogene, bHLH transcription factor)
- NDUFA7 (NADH:ubiquinone oxidoreductase subunit A7)
- OSBPL8 (oxysterol binding protein like 8)
- PDIK1L (PDLIM1 interacting kinase 1 like)
- POGK (pogo transposable element derived with KRAB domain)
- PPP2R2A (protein phosphatase 2 regulatory subunit Balpha)
- PTAR1 (protein prenyltransferase alpha subunit repeat containing 1)
- PTP4A1 (protein tyrosine phosphatase 4A1)
- QSER1 (glutamine and serine rich 1)
- RAB11FIP1 (RAB11 family interacting protein 1)
- RAB12 (RAB12, member RAS oncogene family)
- RAB5IF (RAB5 interacting factor)
- RFK (riboflavin kinase)
- RHOC (ras homolog family member C)
- RIF1 (replication timing regulatory factor 1)
- RNF10 (ring finger protein 10)
- SACS (sacsin molecular chaperone)
- SAE1 (SUMO1 activating enzyme subunit 1)
- SCAF8 (SR-related CTD associated factor 8)
- SEC23A (SEC23 homolog A, COPII component)
- SH3BP4 (SH3 domain binding protein 4)
- SIRT1 (sirtuin 1)
- SNX5 (sorting nexin 5)
- SRRM2 (serine/arginine repetitive matrix 2)
- STK4 (serine/threonine kinase 4)
- TGFBR2 (transforming growth factor beta receptor 2)
- TGIF1 (TGFB induced factor homeobox 1)
- TMEM68 (transmembrane protein 68)
- TWF1 (twinfilin actin binding protein 1)
- UHMK1 (U2AF homology motif kinase 1)
- WDR1 (WD repeat domain 1)
- ZFTA (zinc finger translocation associated)
- ZMAT3 (zinc finger matrin-type 3)
- ZNRF3 (zinc and ring finger 3)
